MNXR170681: reaction in the MetaNetX namespace

Reaction: L-proline + ATP = diphosphate + 3'-L-prolyl-AMP
Mass and charge balanced.
Compounds:
- L-proline (MNXM114; chebi:60039), C5H9NO2, charge 0, SMILES O=C([O-])[C@@H]1CCC[NH2+]1
- ATP (MNXM3; chebi:30616), C10H12N5O13P3, charge -4, SMILES NC1=NC=NC2=C1N=CN2[C@@H]1O[C@H](COP(=O)([O-])OP(=O)([O-])OP(=O)([O-])[O-])[C@@H](O)[C@H]1O
- diphosphate (MNXM11; chebi:33019), HO7P2, charge -3, SMILES [H]OP(=O)([O-])OP(=O)([O-])[O-]
- 3'-L-prolyl-AMP (MNXM481917; chebi:140179), C15H20N6O8P, charge -1, SMILES NC1=NC=NC2=C1N=CN2[C@@H]1O[C@H](COP(=O)([O-])[O-])[C@@H](OC(=O)[C@@H]2CCC[NH2+]2)[C@H]1O

The same reaction in each source database:
- Rhea 56276: L-proline + ATP = 3'-L-prolyl-AMP + diphosphate
